ARHGAP8: innate immunity interactions
Curated in InnateDB. Organism: Homo sapiens.

ARHGAP8 physically associates with CTTN (physical association). pull down, epithelial cell, cervical cancer cell line, PMID 15064355
ARHGAP8 physically associates with CTTN (physical association). pull down, epithelial cell, embryonic kidney cell line, PMID 15064355
CTTN physically associates with ARHGAP8 (physical association). pull down, epithelial cell, cervical cancer cell line, PMID 15064355